CNDP2 (CNDP dipeptidase 2 (metallopeptidase M20 family))
Signalling relations curated in SPIKE. Organism: Homo sapiens.

Interacts with: NDRG1 (Y2H) [PMID 17145710, 17220478]